Relations of Homo sapiens WDR72 in Comparative Toxicogenomics Database, through Pathway Commons
Pathway Commons computed the links between genes from records about chemicals. Many just mean that two genes share a chemical or a treatment in the cited papers.

WDR72 has its expression controlled by NOG [PMID 27188386].
WDR72 is affected by (-)-demecolcine [PMID 23649840]; 17beta-estradiol [PMID 20660070]; Arsenic [PMID 25304211]; N(alpha)-methyl-L-tryptophan [PMID 31054353]; N-Nitrosopyrrolidine [PMID 32234424]; O-methyleugenol [PMID 32234424]; Rosiglitazone [PMID 25572481]; Vincristine [PMID 23649840]; Zinc deficiency [PMID 18593933]; aflatoxin B1 [PMID 27153756, 30157460]; aflatoxin M1 [PMID 30928695]; all-trans-retinoic acid [PMID 21934132]; benzo[a]pyrene [PMID 27901495, 30157460, 32234424]; butanal [PMID 26079696]; cadmium atom [PMID 35301059]; calcitriol [PMID 16002434]; cyclosporin A [PMID 27989131]; dimethylarsinous acid [PMID 23487506]; dorsomorphin [PMID 27188386]; ethanol [PMID 28986285]; ethyl methanesulfonate [PMID 23649840]; formaldehyde [PMID 23649840]; methyl methanesulfonate [PMID 23649840]; methylarsonous acid [PMID 23487506]; nickel atom [PMID 24768652, 25583101].
WDR72 is affected by panobinostat [PMID 26272509, 27188386]; paracetamol [PMID 21420995]; pentanal [PMID 26079696]; perfluorononanoic acid [PMID 32588087]; progesterone [PMID 20660070]; urethane [PMID 28818685]; valproic acid [PMID 23179753, 24383497, 25979313, 26272509, 27188386, 28001369 and 1 more]; vorinostat [PMID 27188386]; zoledronic acid [PMID 24714768].